A KEGG ortholog group

## Reactions catalysed
- Paspalinine + Dimethylallyl diphosphate <=> Aflatrem + Diphosphate (R10365)

## Pathways
- Indole diterpene alkaloid biosynthesis (map00403)
- Biosynthesis of secondary metabolites (map01110)

The ortholog described above: dimethylallyldiphosphate transferase
KEGG ortholog K18391
Symbol: ATMD
EC: 2.5.1.-
